SynGO synapse annotation of Syndig1
GO-CAM causal activity model. Organism: Rattus norvegicus.
Rationale: Figure 2c: Cultured hippocampal neurons were immunostained for endogenous SynDIG1, SAP102 (DLG3), vGlut1, GluA2 (GRIA2), vGAT and gephyrin. SynDIG1 partially co-localized with excitatory, but not inhibitory, synaptic marker proteins. Postsynaptic localization for SynDIG1 was apparent in surface-SynDIG1 co-stainings with PSD95 and vGlut1 (Fig. S4b) in dissociated rat hippocampal neurons transfected at 4DIV. Figure S4c: SynDIG1 and PSD95 are co-enriched in various PSD biochemical fractions prepared from mouse P14 brain. Figure 8: Immunostaining for SynDIG1 and MAP2 in dissociated rat hippocampal neurons at 10 DIV showed clear dendritic puncta. Figure 3: SynDIG1 interacts with GluA2 in heterologous cells. Based on the known transmembrane topology of this protein, "integral component of ... membrane" term was selected.. Experimental description: Supplementary Figure S4 legend: "(B) SynDIG1 is present at the surface of excitatory synapses in dissociated neurons. Dissociated rat hippocampal neurons were transfected at 4 days in vitro (DIV) with a SynDIG1 construct with an HA-tag at the C-terminus (SynDIG1-HA). At 8 DIV, neurons were live-labeled with anti-HA antibodies (red) to label surface HA epitopes and subsequently fixed and stained with anti-PSD95 (green) anti-vGlut1 (blue) antibodies to label synapses." antibody: "Anti-SynDIG1 mAb L42/17 was generated using standard procedures (Bekele-Arcuri et al., 1996) from a Balb/c mouse immunized with a GST fusion protein containing amino acids 1-183 of mouse SynDIG1."
Gene products: Syndig1

Annotated activities:
1. activity of Syndig1 [cell fractionation, cell-based assay, confocal microscopy, immunodetection assay, qualitative western immunoblotting: PMID 20152115]
   occurs in: postsynaptic density membrane (part of glutamatergic synapse (part of hippocampal formation)) [PMID 20152115]